Increased, Motility
Key event 1241, AOP-Wiki

Level of organisation: Cellular
Cell type: eukaryotic cell
Component: process cell motility (GO:0048870), action increased
Upstream events: Altered, Protein Production; Activation, AhR
Downstream events: Increased, Invasion
Taxa (evidence): Homo sapiens (high)
Life stages: Adult (high)
Sex: Female (high), Male (high)

Part of:
- Estrogen receptor activation leading to breast cancer (AOP 200, as key event)
- Activation of the AhR leading to metastatic breast cancer (AOP 439, as key event)

How it works:
Cell motility is the capacity of cells to translocate onto a solid substratum.
In order to move several actions such as : cell–substrate adhesion, cell–cell adhesion, cell cortex rigidity (membrane and cytoskeleton), actin polymerization-mediated protrusion and actomyosin contractility (Stuelten, Lauffenburger, Montell).
Several key factors contribute to cell motility in cancer (Friedl, Lamouille, Sahail):
- Actin Cytoskeleton Dynamics: The actin cytoskeleton plays a crucial role in cell motility. Remodeling of the actin cytoskeleton is essential for cell shape changes, protrusion formation, and cell migration. This process is tightly regulated by proteins such as actin polymerization factors, focal adhesion proteins, and myosin motors.
- Cell Adhesion and Extracellular Matrix (ECM) Interactions: Integrins and other cell adhesion molecules mediate the interaction between cancer cells and the ECM. These interactions activate signaling pathways that influence cell motility. Changes in adhesion molecules can enhance or inhibit the migratory potential of breast cancer cells.
- Epithelial-Mesenchymal Transition (EMT): EMT is a biological process in which epithelial cells acquire mesenchymal characteristics, including increased motility. EMT is associated with the invasive behavior of cancer cells, allowing them to detach from the primary tumor and migrate to distant sites.
- Chemotaxis and Gradients: Cancer cells can respond to chemical gradients, a process known as chemotaxis. Growth factors and cytokines in the tumor microenvironment can attract or repel cancer cells, influencing their direction of movement.
- Proteolytic Enzymes and Matrix Metalloproteinases (MMPs): Proteolytic enzymes, especially MMPs, are involved in degrading the ECM, facilitating cancer cell invasion. The degradation of the surrounding matrix creates space for cell movement and allows cancer cells to penetrate adjacent tissues.
In breast cancer, cell motility can favor metastasis through different steps: loss of epithelial polarity, breakdown of tissue architecture, breach of the basement membrane, intravasation, extravasation, migration into new tissues, and expansion of metastatic colonies (Stuelten). For instance, an increase in invasion of the surrounding tissues and blood vessels. Once cancer cells have invaded the local tissue, they may enter the bloodstream through a process called intravasation. Subsequently, they must migrate through the vasculature to reach distant organs, a process known as extravasation (Chambers). Once in the circulation, cells utilize chemotaxis, responding to chemokines and other signals in the microenvironment, to navigate through the bloodstream and reach specific distant organs. The ability of cancer cells to home in on specific organs depends on their motility and the interactions with the target tissue (Psaila, Labelle). Once cancer cells reach a distant organ, they need to extravasate and establish micrometastases. Motility enables cancer cells to navigate through the tissue, invade the local environment, and form secondary tumor foci (Nguyen).

How it is measured or detected:
Several assays can be used to measure cell motility, and the choice depends on the specific requirements and characteristics of the cells being studied. Here are some commonly used assays for measuring cell motility (Justus)
- Wound Healing Assay (Scratch Assay):
Principle: Create a controlled "wound" or scratch in a cell monolayer and monitor the closure of the gap over time.
Measurement: Quantify the rate of cell migration by measuring the reduction in the wound area.
- Transwell Migration Assay:
Principle: Cells migrate through a porous membrane from one side to the other in response to a chemoattractant.
Measurement: Count the number of cells that have migrated through the membrane or quantify fluorescence if cells are labeled.
- Boyden Chamber Assay:
Principle: Similar to the Transwell assay, cells migrate through a membrane towards a chemoattractant.
Measurement: Assess the migrated cells on the lower surface of the membrane.
- Time-Lapse Microscopy:
Principle: Track the movement of individual cells over time using live-cell imaging.
Measurement: Analyze cell trajectories, speed, and directionality.
- Collagen Invasion Assay:
Principle: Assess cell invasion through a three-dimensional collagen matrix.
Measurement: Quantify the extent of cell invasion into the matrix
- Fluorescence Recovery After Photobleaching (FRAP):
Principle: Measure the mobility of fluorescently labeled molecules or proteins within cells.
Measurement: Assess the recovery of fluorescence in a photobleached region over time.
- Single-Cell Tracking:
Principle: Monitor individual cell movements using time-lapse microscopy.
Measurement: Analyze parameters such as speed, persistence, and directionality for each tracked cell.
- Electric Cell-Substrate Impedance Sensing (ECIS):
Principle: Measure changes in electrical impedance as cells migrate and interact with a substrate.
Measurement: Quantify impedance-based parameters to assess cell motility.
- Bead-Based Motility Assay:
Principle: Attach beads to cells and track their movement using microscopy.
Measurement: Analyze the displacement of beads to determine cell motility.
Selecting the most appropriate assay depends on factors such as the nature of the cells, the desired readout, and the specific aspects of cell motility being investigated. Researchers often use a combination of these assays to gain a comprehensive understanding of cell motility in different contexts

Taxonomic applicability:
Cell motility has been largely described in human breast cancer cell lines, mice and fish (Stuelten)

References:
Stuelten, C., Parent, C. & Montell, D. Cell motility in cancer invasion and metastasis: insights from simple model organisms. Nat Rev Cancer 18, 296–312 (2018). https://doi.org/10.1038/nrc.2018.15
Justus CR, Leffler N, Ruiz-Echevarria M, Yang LV. In vitro cell migration and invasion assays. J Vis Exp. 2014 Jun 1;(88):51046. doi: 10.3791/51046. PMID: 24962652; PMCID: PMC4186330.
Lauffenburger DA, Horwitz AF. Cell migration: a physically integrated molecular process. Cell. 1996 Feb 9;84(3):359-69. doi: 10.1016/s0092-8674(00)81280-5. PMID: 8608589.
Chambers, A. F., Groom, A. C., & MacDonald, I. C. (2002). Dissemination and growth of cancer cells in metastatic sites. Nature Reviews Cancer, 2(8), 563–572. doi:10.1038/nrc865
Montell DJ. Morphogenetic cell movements: diversity from modular mechanical properties. Science. 2008 Dec 5;322(5907):1502-5. doi: 10.1126/science.1164073. PMID: 19056976.
Friedl, P., & Wolf, K. (2003). Tumour-cell invasion and migration: diversity and escape mechanisms. Nature Reviews Cancer, 3(5), 362–374. doi:10.1038/nrc1075
Lamouille, S., Xu, J., & Derynck, R. (2014). Molecular mechanisms of epithelial-mesenchymal transition. Nature Reviews Molecular Cell Biology, 15(3), 178–196. doi:10.1038/nrm3758
Sahai, E. (2005). Mechanisms of cancer cell invasion. Current Opinion in Genetics & Development, 15(1), 87–96. doi:10.1016/j.gde.2004.12.002
Psaila, B., & Lyden, D. (2009). The metastatic niche: adapting the foreign soil. Nature Reviews Cancer, 9(4), 285–293. doi:10.1038/nrc2621
Labelle, M., & Hynes, R. O. (2012). The initial hours of metastasis: the importance of cooperative host-tumor cell interactions during hematogenous dissemination. Cancer Discovery, 2(12), 1091–1099. doi:10.1158/2159-8290.CD-12-0329
Nguyen, D. X., & Bos, P. D. (2009). Massagué, J. (2009). Metastasis: from dissemination to organ-specific colonization. Nature Reviews Cancer, 9(4), 274–284. doi:10.1038/nrc2622
Quail, D. F., & Joyce, J. A. (2013). Microenvironmental regulation of tumor progression and metastasis. Nature Medicine, 19(11), 1423–1437. doi:10.1038/nm.3394